superpathway of phospholipid biosynthesis II (plants)

Source: MetaCyc pathway diagram

Processes:
1. NAD(P)H + H+ + DHAP => sn-glycerol 3-phosphate + NAD(P)+
   catalysed by: GpsA
2. an acyl-CoA + sn-glycerol 3-phosphate => a 1-acyl-sn-glycerol 3-phosphate + coenzyme A
   catalysed by: YBL011W; glycerol-3-phosphate O-acyltransferase; PlsB [plasma membrane] (needs or is activated by spermidine [plasma membrane], Mg2+ [plasma membrane]) (inhibited by 1,3-propanediol-P [plasma membrane], diacetyl [plasma membrane], holo-[acyl-carrier protein] [plasma membrane], coenzyme A [plasma membrane], L-glyceraldehyde 3-phosphate [plasma membrane], phenylglyoxal [plasma membrane], phosphate [plasma membrane], ethyleneglycol phosphate [plasma membrane], 3,4,-dihydroxybutylphosphonate [plasma membrane], DL-glyceraldehyde 3-phosphate [plasma membrane], DHAP [plasma membrane]); At1g02390; YKR067W
3. sn-glycerol 3-phosphate + an acyl-[acyl-carrier protein] => acyl-carrier protein + a 1-acyl-sn-glycerol 3-phosphate
   catalysed by: mitochondrial glycerol 3-phosphate acyltransferase; PlsB [plasma membrane]; ATHATSA2
4. a 1-acyl-sn-glycerol 3-phosphate + an acyl-CoA => coenzyme A + a 1,2-diacyl-sn-glycerol 3-phosphate
   catalysed by: 1-acyl-sn-glycerol-3-phosphate acyltransferase alpha [endoplasmic reticulum membrane]; LAT1; 1-acyl-sn-glycerol-3-phosphate acyltransferase beta [membrane]; PlsC [plasma membrane]; YDL052C; lysophosphatidate acyltransferase; 1-acyl-sn-glycerol-3-phosphate acyltransferase epsilon [membrane]; 1-acyl-sn-glycerol-3-phosphate acyltransferase gamma; LAT2; 1-acyl-sn-glycerol-3-phosphate acyltransferase delta
5. an acyl-[acyl-carrier protein] + a 1-acyl-sn-glycerol 3-phosphate => acyl-carrier protein + a 1,2-diacyl-sn-glycerol 3-phosphate
   catalysed by: PlsC [plasma membrane]; YDL052C; lysophosphatidate acyltransferase; PlsC
6. a 1,2-diacyl-sn-glycerol 3-phosphate + CTP + H+ => a CDP-diacylglycerol + diphosphate
   catalysed by: CdsA [plasma membrane]; phosphatidate cytidylyltransferase / phytol kinase [chloroplast membrane]; CdsA; CDP-diacylglycerol synthase [mitochondrial inner membrane]; CDS 2 [mitochondrial inner membrane]; CDP-diacylglycerol synthase [membrane]; CDS 1 [membrane]
7. a CDP-diacylglycerol + ser <=> H+ + CMP + a 3-O-sn-phosphatidyl-L-serine
   catalysed by: PssA; phosphatidylserine synthase; PssA [plasma membrane] (needs or is activated by Mn2+ [plasma membrane])
8. sn-glycerol 3-phosphate + a CDP-diacylglycerol => 1-(3-sn-phosphatidyl)-sn-glycerol 3-phosphate + CMP + H+
   catalysed by: PgsA; PgsA [plasma membrane] (needs or is activated by Mg2+ [plasma membrane]) (inhibited by L-glyceraldehyde 3-phosphate [plasma membrane], Ca2+ [plasma membrane], sn-glycerol 3-phosphate [plasma membrane], a CDP-diacylglycerol [plasma membrane]); phosphatidylglycerolphosphate synthase [mitochondrion] (needs or is activated by Mn2+ [mitochondrion], Triton X-100 [mitochondrion]); phosphatidylglycerolphosphate synthase (needs or is activated by Mn2+, Triton X-100) (inhibited by Ca2+); mitochondrial CDP-diacylglycerol--glycerol-3-phosphate 3-phosphatidyltransferase; PGPS1 (needs or is activated by Mn2+ [chloroplast], Triton X-100 [chloroplast]) (inhibited by Ca2+ [chloroplast])
9. N-methylethanolamine phosphate + SAM => H+ + N-dimethylethanolamine phosphate + SAH
   catalysed by: phosphoethanolamine N-methyltransferase; P-EAMT
10. CTP + N-dimethylethanolamine phosphate + H+ => diphosphate + CDP-N-dimethylethanolamine
   catalysed by: N-dimethylphosphoethanolamine cytidylyltransferase
11. a 1,2-diacyl-sn-glycerol + CDP-N-dimethylethanolamine => H+ + CMP + a phosphatidyl-N-dimethylethanolamine
12. SAM + a phosphatidyl-N-methylethanolamine => H+ + a phosphatidyl-N-dimethylethanolamine + SAH
   catalysed by: phosphatidylethanolamine N-methyltransferase [endoplasmic reticulum membrane] (inhibited by SAH [endoplasmic reticulum membrane]); phosphatidyl-N-methylethanolamine N-methyltransferase; phosphatidyl-N-dimethylethanolamine N-methyltransferase [multifunctional]; PLMT (needs or is activated by Ca2+, Mg2+) (inhibited by cholate, SAH, octyl β-D-glucopyranoside, Hg2+, p-chloromercuriphenylsulfonate, Triton X-100)
13. a phosphatidyl-N-dimethylethanolamine + SAM => SAH + H+ + a phosphatidylcholine
   catalysed by: phosphatidyl-N-dimethylethanolamine N-methyltransferase [multifunctional]; phosphatidyl-N-dimethylethanolamine N-methyltransferase; phosphatidylethanolamine N-methyltransferase [endoplasmic reticulum membrane] (inhibited by SAH [endoplasmic reticulum membrane]); PLMT
14. a CDP-diacylglycerol + myo-inositol => H+ + CMP + a 1-phosphatidyl-1D-myo-inositol
   catalysed by: AtPIS1; CDP-diacylglycerol--inositol 3-phosphatidyltransferase [endoplasmic reticulum membrane] (needs or is activated by Mn2+ [endoplasmic reticulum membrane], Mg2+ [endoplasmic reticulum membrane]) (inhibited by Zn2+ [endoplasmic reticulum membrane], Ca2+ [endoplasmic reticulum membrane], phosphate [endoplasmic reticulum membrane], diphosphate [endoplasmic reticulum membrane]); phosphatidylinositol synthase
15. H+ + CMP + a phosphatidylcholine <=> CDP-choline + a 1,2-diacyl-sn-glycerol
   catalysed by: aminoalcoholphosphotransferase (inhibited by Ca2+, CMP); CDP-choline:1,2-diacylglycerol cholinephosphotransferase; CDP-choline:1,2-diacylglycerol cholinephosphotransferase (inhibited by CDP-choline, CDP-ethanolamine); aminoalcoholphosphotransferase (inhibited by CMP, Ca2+); cholinephosphotransferase 1 (needs or is activated by a phospholipid, Mg2+) (inhibited by decylglucoside, CMP, octyl β-D-glucopyranoside); hCEPT1 [endoplasmic reticulum membrane]; TDE_0021
16. O-phosphoethanolamine + H+ + CTP => diphosphate + CDP-ethanolamine
   catalysed by: ethanolamine-phosphate cytidylyltransferase; CDP-ethanolamine synthase [endoplasmic reticulum membrane]; CDP-ethanolamine synthase [mitochondrial outer membrane]
17. CDP-ethanolamine + a 1,2-diacyl-sn-glycerol => H+ + an L-1-phosphatidylethanolamine + CMP
   catalysed by: aminoalcoholphosphotransferase (inhibited by CMP, Ca2+); hCEPT1 [endoplasmic reticulum membrane]; hEPT1; aminoalcoholphosphotransferase (inhibited by Ca2+, CMP)
18. a 3-O-sn-phosphatidyl-L-serine + H+ => an L-1-phosphatidylethanolamine + CO2
   catalysed by: AT4G25970 (phosphatidylserine decarboxylase 3 α subunit, phosphatidylserine decarboxylase 3 β subunit); phosphatidylserine decarboxylase (phosphatidylserine decarboxylase beta subunit, phosphatidylserine decarboxylase α subunit); AT4G16700 (phosphatidylserine decarboxylase 1 α subunit, phosphatidylserine decarboxylase 1 β subunit); b4160 (Psdα, Psdβ) (needs or is activated by pyruvate [plasma membrane]) (inhibited by borohydride [plasma membrane], cyanoborohydride [plasma membrane], hydrazine [plasma membrane], hydroxylamine [plasma membrane]); AT5G57190 (phosphatidylserine decarboxylase 2 β subunit, phosphatidylserine decarboxylase 2 α subunit)
19. ser + an L-1-phosphatidylethanolamine => a 3-O-sn-phosphatidyl-L-serine + ethanolamine
   catalysed by: phosphatidylserine synthase 2 [membrane]
20. H+ + ser => CO2 + ethanolamine
   catalysed by: serine decarboxylase
21. ATP + ethanolamine => H+ + O-phosphoethanolamine + ADP
   catalysed by: ethanolamine kinase (inhibited by N-ethylmaleimide, EDTA, iodoacetamide); EKI 1 [cytoplasm]; ethanolamine kinase; ethanolamine kinase (needs or is activated by EGTA) (inhibited by o-phenanthroline, Ca2+)
22. SAM + O-phosphoethanolamine => N-methylethanolamine phosphate + H+ + SAH
   catalysed by: phosphoethanolamine N-methyltransferase; P-EAMT
23. H+ + N-methylethanolamine phosphate + CTP => CDP-N-methylethanolamine + diphosphate
   catalysed by: N-methylphosphoethanolamine cytidylyltransferase
24. CDP-N-methylethanolamine + a 1,2-diacyl-sn-glycerol => a phosphatidyl-N-methylethanolamine + CMP + H+
25. 1-(3-sn-phosphatidyl)-sn-glycerol 3-phosphate + H2O => phosphate + an L-1-phosphatidyl-sn-glycerol
   catalysed by: PgpB [plasma membrane]; PgpA [plasma membrane]; PgpC [plasma membrane] (needs or is activated by Mg2+ [plasma membrane]) (inhibited by phosphate [plasma membrane], Hg2+ [plasma membrane], NaF [plasma membrane]); phosphatidylglycerolphosphate phosphatase [mitochondrion] (needs or is activated by Mg2+ [mitochondrion]) (inhibited by Triton X-100 [mitochondrion], Mn2+ [mitochondrion]); PgpB
26. SAM + N-dimethylethanolamine phosphate => SAH + phosphocholine + H+
   catalysed by: P-EAMT; phosphoethanolamine N-methyltransferase
27. choline + ATP => phosphocholine + ADP + H+
   catalysed by: choline kinase (needs or is activated by Mg2+) (inhibited by Cu2+, ADP, Hg2+); choline kinase (inhibited by N-dimethylethanolamine); choline kinase; CK (needs or is activated by Mg2+) (inhibited by hemicholinium-3); LicA; CTP:phosphocholine cytidylyltransferase/choline kinase
28. CTP + H+ + phosphocholine => diphosphate + CDP-choline
   catalysed by: LicC (needs or is activated by Mg2+) (inhibited by Ca2+); cholinephosphate cytidylyltransferase; choline-phosphate cytidylyltransferase; cholinephosphate cytidylyltransferase (needs or is activated by (indol-3-yl)acetate); CCT A; CTP:phosphocholine cytidylyltransferase/choline kinase

Identifier: PHOSLIPSYN2-PWY
